Mianserin
Mus musculus, Comparative Toxicogenomics Database, MeSH D008803

Interactions in context:
- [Caffeine co-treated with Mianserin] results in decreased expression of ADORA1 mRNA (PMID 29882086)
- [Caffeine co-treated with Mianserin] results in decreased expression of COMT mRNA (PMID 29882086)
- Mianserin binds to and results in decreased activity of HTR2A protein (PMID 10978843)
- [Mianserin binds to and results in decreased activity of HTR2A protein] which results in decreased susceptibility to Cocaine (PMID 10764922)
- Mianserin binds to and results in decreased activity of HTR2C protein (PMID 10978843)
- [Mianserin binds to and results in decreased activity of HTR2C protein] which results in decreased susceptibility to Methamphetamine (PMID 15213358)
- Mianserin affects the activity of [KCNJ3 mRNA co-treated with KCNJ5 mRNA] (PMID 22164246)
- Mianserin affects the activity of [KCNJ3 mRNA co-treated with KCNJ6 mRNA] (PMID 22164246)
- [Caffeine co-treated with Mianserin] results in decreased expression of SLC6A15 mRNA (PMID 29882086)

Effects on cell and tissue processes:
- Mianserin affects regulation of response to drug, in Body Regions (PMID 27449567)
- [Mianserin affects regulation of response to drug] which affects the susceptibility to 1-pentyl-3-(1-naphthoyl)indole, in Body Regions (PMID 27449567)
- [Mianserin affects regulation of response to drug] which affects the susceptibility to Dronabinol, in Body Regions (PMID 27449567)
- [Caffeine results in increased response to antidepressant] which results in increased susceptibility to Mianserin (PMID 29882086)
